Advances in the Study of NOD-Like Receptors in Common Otological Diseases
Advances in the Study of NOD-Like Receptors in Common Otological Diseases. Lupeng Zhan, et al. J Int Adv Otol. 2025 Sep;21(5). PMC12520140, F2

NOD1 and NOD2 signaling pathway

Candidate Homo sapiens genes, from OCR of the figure and alias matching: AIMP2, DPEP1, IL18, TNF, IL6, ATN1, CYGB, RIPK2, CRK, MAPK14, MAPK1, GRAP2, AHSA1, POLDIP2, MAPK11, MAPK12, MAPK13, MAPK8, MAPK9, MAPK10, EPHB2, MAPK3, MAP3K7, NR2C2, NFKB1, CHUK, IKBKB, IKBKG, IKBKE, TBK1
